Reaction: H2O + 2-Nitrophenyl-beta-D-xylopyranoside <-> D-Xylose + o-Nitrophenol (SABIO-RK)
MetaNetX Reaction: MNXR133443

Geobacillus stearothermophilus: xylan 1,4-beta-xylosidase (EC 3.2.1.37), xynB2 (Q09LZ0). Source: Identification of the catalytic residues in family 52 glycoside hydrolase, a beta-xylosidase from Geobacillus stearothermophilus T-6 (PMID 12738774).
  - 2-Nitrophenyl-beta-D-xylopyranoside + H2O => o-Nitrophenol + D-Xylose; recombinant; pH 7, 40 °C; kcat/Km(2-Nitrophenyl-beta-D-xylopyranoside) 6e+04 M^-1 s^-1, Km(2-Nitrophenyl-beta-D-xylopyranoside) 0.00046 M, kcat 73 s^-1
  - 2-Nitrophenyl-beta-D-xylopyranoside + H2O => o-Nitrophenol + D-Xylose
  - 2-Nitrophenyl-beta-D-xylopyranoside + H2O => D-Xylose + o-Nitrophenol
Thermoanaerobacter saccharolyticum: xylan 1,4-beta-xylosidase (EC 3.2.1.37), xynB (P36906). Source: A Case for Reverse Protonation: Identification of Glu160 as an Acid/Base Catalyst in Thermoanaerobacterium saccharolyticum beta-Xylosidase and Detailed Kinetic Analysis of a Site-Directed Mutant (PMID 12146939).
  - 2-Nitrophenyl-beta-D-xylopyranoside + H2O => D-Xylose + o-Nitrophenol; rate law Michaelis-Menten; recombinant; pH 5.5, 37 °C; concentration(2-Nitrophenyl-beta-D-xylopyranoside) 6.44e-06 to 0.000322 M, kcat/Km(2-Nitrophenyl-beta-D-xylopyranoside) 2.2e+05 M^-1 s^-1, Km(2-Nitrophenyl-beta-D-xylopyranoside) 4.6e-05 M, kcat 9.9 s^-1, pKa 7.22
  - 2-Nitrophenyl-beta-D-xylopyranoside + H2O => o-Nitrophenol + D-Xylose